Relations of Homo sapiens SPDYC in Comparative Toxicogenomics Database, through Pathway Commons
Pathway Commons computed the links between genes from records about chemicals. Many just mean that two genes share a chemical or a treatment in the cited papers.

SPDYC has its state changed by ABCC1 [PMID 12018890, 23052202, 26598702]; AQP9 [PMID 15336539, 16968895, 19100828, 23563754, 25953102, 26598702]; CSF3 [PMID 22940758, 26598702]; SLC2A1 [PMID 17064664, 26598702].
SPDYC is affected by Arsenic [PMID 25304211]; Arsenic Trioxide [PMID 26598702]; cyclosporin A [PMID 27989131]; decabromodiphenyl ether [PMID 24834073]; paracetamol [PMID 22230336].